CERK: innate immunity interactions
Curated in InnateDB. Organism: Homo sapiens.

ALAS1 interacts with CERK (physical association). two hybrid, PMID 25416956